Serine/threonine-protein kinase CLA4 (CLA4, UniProt P48562)

Organism: Saccharomyces cerevisiae S288C
EC: 2.7.11.1

Regulation
Cell division control protein 42 activates (+) Serine/threonine-protein kinase CLA4
Serine/threonine-protein kinase CLA4 activates (+) Serine/threonine-protein kinase STE11
Guanine nucleotide-binding protein subunit beta activates (+) Serine/threonine-protein kinase CLA4
Guanine nucleotide-binding protein subunit gamma activates (+) Serine/threonine-protein kinase CLA4

Function
Cdc42p-activated signal transducing kinase; member of the PAK (p21-activated kinase) family, along with Ste20p and Skm1p; involved in septin ring assembly, vacuole inheritance, cytokinesis, sterol uptake regulation; phosphorylates Cdc3p and Cdc10p; CLA4 has a paralog, SKM1, that arose from the whole genome duplication - Yeast Genome